cds2, CDP-diacylglycerol synthase (phosphatidate cytidylyltransferase) 2 (Danio rerio)

Lipid-related gene in the LIPID MAPS Proteome Database (LMP011710). Gene ID 394161. UniProt Q7SXP9.

Synonyms: zgc:66134
Catalytic Activity: CTP + phosphatidate = diphosphate + CDP- diacylglycerol.
Pathway: Phospholipid metabolism; CDP-diacylglycerol biosynthesis; CDP-diacylglycerol from sn-glycerol 3-phosphate: step 3/3.
Similarity: Belongs to the CDS family.
GO function: phosphatidate cytidylyltransferase activity (IEA)
GO process: CDP-diacylglycerol biosynthetic process (IEA)
GO component: integral component of membrane (IEA)
Domains: Phosphatidate cytidylyltransferase; Phosphatidate cytidylyltransferase, eukaryota